(R)-glycerate(in) + H(+)(in) = (R)-glycerate(out) + H(+)(out)
Rhea reaction RHEA:70927

Left side:
- (R)-glycerate [D-glycerate] (inside): CHEBI:16659; formula C3H5O4, charge -1; SMILES O=C([O-])[C@H](O)CO
- H(+) [hydron] (inside): CHEBI:15378; formula H, charge 1; SMILES [H+]
Right side:
- (R)-glycerate [D-glycerate] (outside): CHEBI:16659; formula C3H5O4, charge -1; SMILES O=C([O-])[C@H](O)CO
- H(+) [hydron] (outside): CHEBI:15378; formula H, charge 1; SMILES [H+]
Reaction SMILES (left to right): O=C([O-])[C@H](O)CO.[H+]>>O=C([O-])[C@H](O)CO.[H+]
Status: approved, transport across a membrane, chemically balanced.
Cross-references: EcoCyc TRANS-RXN0-523; MetaCyc TRANS-RXN0-523

Enzymes curated in Swiss-Prot (3 proteins, 2 organisms):
- Escherichia coli (strain K12): garP, Probable galactarate/D-glucarate transporter GarP (P0AA80; curator inference; PMID:10762278); gudP, Probable galactarate/D-glucarate transporter GudP (Q46916; curator inference; PMID:10762278)
- Escherichia coli O157:H7: garP, Probable galactarate/D-glucarate transporter GarP (P0AA81; by similarity)

Literature: PMID:10762278
